A drug

[Properties]
  Formula: C26H23FIN5O4. C2H6OS
  Exact mass: 693.0918
  Mol weight: 693.53

[Efficacy]
  Antineoplastic, Mitogen-activated extracellular signal-regulated kinase (MEK) inhibitor

[Diseases]
  Melanoma (BRAF mutation positive)
  Non-small cell lung cancer (BRAF mutation positive)
  Anaplastic thyroid cancer (BRAF mutation positive)

[Targets]
  MAP2K (MEK)

[Pathways of the targets]
  MAPK signaling pathway (hsa04010)
  ErbB signaling pathway (hsa04012)
  Ras signaling pathway (hsa04014)
  Pathways in cancer (hsa05200)
  Thyroid cancer (hsa05216)
  Melanoma (hsa05218)
  Chronic myeloid leukemia (hsa05220)
  Acute myeloid leukemia (hsa05221)
  Non-small cell lung cancer (hsa05223)

[Networks]
  Non-small cell lung cancer (nt06266)
  Melanoma (nt06268)
  Thyroid cancer (nt06274)

[Class]
  Antineoplastic
  DG03137  MEK inhibitor

The drug described above: Trametinib dimethyl sulfoxide (JAN/USAN)
KEGG drug D10176
Also called: Mekinist (TN); Spexotras (TN)

[Classification]
  Anatomical Therapeutic Chemical (ATC) classification > L ANTINEOPLASTIC AND IMMUNOMODULATING AGENTS > L01 ANTINEOPLASTIC AGENTS > L01E PROTEIN KINASE INHIBITORS > L01EE Mitogen-activated protein kinase (MEK) inhibitors > L01EE01 Trametinib
  USP drug classification > Antineoplastics > Molecular Target Inhibitors > Multitargeted Kinase Inhibitors, BRAF > Trametinib
  Therapeutic category of drugs in Japan > 4  Agents affecting cellular function > 42  Antineoplastics > 429  Miscellaneous > 4291  Other Antitumors
  Drug groups > Antineoplastic > DG03137  MEK inhibitor > DG00723  Trametinib
  Target-based classification of drugs > Protein kinases > Serine/threonine kinases > STE group > MAP2K (MEK)
  New drug approvals in the USA [br08319.html] > New molecular entities and new therapeutic biological products
  New drug approvals in Europe [br08329.html] > European public assessment reports (EPAR) authorised medicine
  New drug approvals in Japan [br08318.html] > Drugs with new active ingredients
  New drug approvals in the USA, Europe and Japan [br08328.html] > Approval dates by FDA, EMA and PMDA
  Pharmacogenomic biomarkers [br08341.html] > Somatic variations in targeted cancer therapies

[Comment]
  Therapeutic category: 4291
  ATC code: L01EE01
  Chemical structure group: DG00723
  Product (DG00723): D10176<JP/US>

[Cross-references]
  CAS: 1187431-43-1
  PubChem: 135626894
  ChEBI: 75991
  LigandBox: D10176
